A KEGG ortholog group

[Pathways]
Cytoskeleton in muscle cells (map04820)
Hypertrophic cardiomyopathy (map05410)
Arrhythmogenic right ventricular cardiomyopathy (map05412)
Dilated cardiomyopathy (map05414)
Viral myocarditis (map05416)

The ortholog described above: zeta-sarcoglycan
KEGG ortholog K27062
Symbol: SGCZ

[Genes in model organisms]
Homo sapiens (human): SGCZ
Mus musculus (house mouse): Sgcz
Rattus norvegicus (rat): Sgcz
Danio rerio (zebrafish): sgcz

[References]
Wheeler MT et al. Zeta-sarcoglycan, a novel component of the sarcoglycan complex, is reduced in muscular dystrophy. Hum Mol Genet 11:2147-54 (2002) doi:10.1093/hmg/11.18.2147
